CD3 complex

Organism: Homo sapiens

Subunits:
T-cell surface glycoprotein CD3 delta chain (CD3D, UniProt P04234). Part of the TCR-CD3 complex present on T-lymphocyte cell surface that plays an essential role in adaptive immune response. When antigen presenting cells (APCs) activate T-cell receptor (TCR), TCR-mediated signals are transmitted across the cell membrane by the CD3 chains CD3D, CD3E, CD3G and CD3Z. All CD3 chains contain immunoreceptor tyrosine-based activation motifs (ITAMs) in their cytoplasmic domain. Upon TCR engagement, these motifs become phosphorylated by Src family protein tyrosine kinases LCK and FYN, resulting in the activation of downstream signaling pathways (PubMed:2470098). In addition of this role of signal transduction in T-cell activation, CD3D plays an essential role in thymocyte differentiation. Indeed, participates in correct intracellular TCR-CD3 complex assembly and surface expression. In absence of a functional TCR-CD3 complex, thymocytes are unable to differentiate properly. Interacts with CD4 and CD8 and thus serves to establish a functional link between the TCR and coreceptors CD4 and CD8, which is needed for activation and positive selection of CD4 or CD8 T-cells(PubMed:12215456).
T-cell surface glycoprotein CD3 epsilon chain (CD3E, UniProt P07766). Part of the TCR-CD3 complex present on T-lymphocyte cell surface that plays an essential role in adaptive immune response. When antigen presenting cells (APCs) activate T-cell receptor (TCR), TCR-mediated signals are transmitted across the cell membrane by the CD3 chains CD3D, CD3E, CD3G and CD3Z. All CD3 chains contain immunoreceptor tyrosine-based activation motifs (ITAMs) in their cytoplasmic domain. Upon TCR engagement, these motifs become phosphorylated by Src family protein tyrosine kinases LCK and FYN, resulting in the activation of downstream signaling pathways (PubMed:2470098). In addition of this role of signal transduction in T-cell activation, CD3E plays an essential role in correct T-cell development. Initiates the TCR-CD3 complex assembly by forming the two heterodimers CD3D/CD3E and CD3G/CD3E. Participates also in internalization and cell surface down-regulation of TCR-CD3 complexes via endocytosis sequences present in CD3E cytosolic region (PubMed:10384095, PubMed:26507128).
T-cell surface glycoprotein CD3 gamma chain (CD3G, UniProt P09693). Part of the TCR-CD3 complex present on T-lymphocyte cell surface that plays an essential role in adaptive immune response. When antigen presenting cells (APCs) activate T-cell receptor (TCR), TCR-mediated signals are transmitted across the cell membrane by the CD3 chains CD3D, CD3E, CD3G and CD3Z. All CD3 chains contain immunoreceptor tyrosine-based activation motifs (ITAMs) in their cytoplasmic domain. Upon TCR engagement, these motifs become phosphorylated by Src family protein tyrosine kinases LCK and FYN, resulting in the activation of downstream signaling pathways (PubMed:2470098). In addition to this role of signal transduction in T-cell activation, CD3G plays an essential role in the dynamic regulation of TCR expression at the cell surface (PubMed:8187769). Indeed, constitutive TCR cycling is dependent on the di-leucine-based (diL) receptor-sorting motif present in CD3G.

Reactions it takes part in:
CD3 complex + TCR complex + T-cell surface glycoprotein CD3 zeta chain (CD247) => ITGAL+ITGB2 complex
CD3 complex + TCR complex + T-cell surface glycoprotein CD3 zeta chain (CD247) => ?